Candidate Homo sapiens genes, from OCR of the figure and alias matching: CGAS, IRF3, TBK1

Caption: The host immune response is initiated by the recognition of cytosolic DNA, such as pathogen-derived nucleic acids (e.g., viruses and bacteria) and self-DNA (e.g., from dying cells, tumor cells or mtDNA). Upon recognition of cytosolic DNA, cGAS catalyzes the formation of cGAMP and thereby activates STING. STING then activates TBK1, which phosphorylates IRF3. Phosphorylated IRF3 activates the expression of type I IFNs in the nucleus. STING also activates NF-κB by phosphorylating the kinase IKK. NF-κB then activates the transcription of genes encoding proinflammatory cytokines.
Paper: Molecular mechanisms of mitochondrial DNA release and activation of the cGAS-STING pathway. Jeonghan Kim, et al. Exp Mol Med. 2023 Mar 24 :1-10. PMC10037406, F1
Pathway figure: CGAS-STING signaling pathway
